Kulyashov2020 - Genome-Scale Metabolic Model for Geobacillus icigianus (BioModels BIOMD0000001091): Phosphonate and phosphinate metabolism
Organism: Geobacillus icigianus
2 reactions and 3 genes.
The model assigns no subsystems; reactions are grouped by the KEGG pathway of their KEGG reaction, so a group may be only a fragment of its pathway.

reaction | equation | compartment | EC | gene rule | PMID
R04247: CTP:ethanolamine-phosphate cytidylyltransferase | Ciliatine + CTP <=> CMPciliatine + H+ + PPi | cytosol | 2.7.7.14 | EP10_06645 and KFX34397.1 | -
R04248: rxn02962 | Ciliatine + H2O2 <=> Aminoethanol + H+ + Phosphate | cytosol | 4.99.1.- | KFX32988.1 | -